MNXR197428: reaction in the MetaNetX namespace

Reaction: 2-oxopent-4-enoate (MNXM1364411) + H(+) (MNXM1) + succinate (MNXM25) = 2-Hydroxy-6-oxonona-2,4-diene-1,9-dioate (MNXM1364442) + H2O (WATER)
Mass and charge balanced.
Compounds:
- 2-oxopent-4-enoate (MNXM1364411; chebi:11641), C5H5O3, charge -1, SMILES C=CCC(=O)C(=O)[O-]
- H(+) (MNXM1; mnx:PROTON), H, charge 1, SMILES [H+]
- succinate (MNXM25; chebi:30031), C4H4O4, charge -2, SMILES O=C([O-])CCC(=O)[O-]
- 2-Hydroxy-6-oxonona-2,4-diene-1,9-dioate (MNXM1364442; seedM:cpd02731), C9H8O6, charge -2, SMILES O=C([O-])CCC(=O)CC=CC(=O)C(=O)[O-]
- H2O (WATER; mnx:WATER), H2O, charge 0, SMILES [H]O[H]

The same reaction in each source database:
- ModelSEED rxn44734: H2O + 2-Hydroxy-6-oxonona-2,4-diene-1,9-dioate = Succinate + H+ + (2Z)-2-hydroxypenta-2,4-dienoate
